Relations of Homo sapiens RDH12 in Recon X, through Pathway Commons
These relations were computed from reaction records, so a cited paper may support only one of the underlying steps.

RDH12 catalyses a step that follows the step catalysed by BCO1 [PMID 1503811, 10753906, 10799297, 11401432, 12226107, 12372410 and 7 more]; PNPLA4 [PMID 1503811, 12226107, 12372410, 12407145, 15258582, 15322982 and 1 more].
RDH12 catalyses a step that precedes the step catalysed by LRAT [PMID 1503811, 12226107, 12372410, 12407145, 14596594, 15258582 and 2 more].
RDH12 controls consumption of 11-cis-retinal [PMID 1503811, 12226107, 12372410, 15258582, 15322982]; 11-cis-retinol [PMID 1503811, 12226107, 12372410, 15258582, 15322982]; all-trans-retinol [PMID 1503811, 12226107, 12372410, 12435598, 15258582, 15322982]; retinal [PMID 1503811, 12226107, 12372410, 12407145, 12435598, 15258582 and 1 more]; retinol [PMID 1503811, 12226107, 12372410, 12407145, 15258582, 15322982].
RDH12 controls production of 11-cis-retinal [PMID 1503811, 12226107, 12372410, 15258582, 15322982]; 11-cis-retinol [PMID 1503811, 12226107, 12372410, 15258582, 15322982]; all-trans-retinol [PMID 1503811, 10753906, 12226107, 12372410, 12435598, 15258582 and 3 more]; retinal [PMID 1503811, 12226107, 12372410, 12407145, 12435598, 15258582 and 1 more]; retinol [PMID 1503811, 12226107, 12372410, 12407145, 15258582, 15322982].